Homologous recombination in ICLR
KEGG network element N01466, Homo sapiens
Type: Reference

Definition
FANCD2+FANCI+Ub -> BRCA1+BARD1 == BRIP1 == BRCA2+PALB2+DSS1 == RPA == HROB+MCM8+MCM9

Steps
Step 1: FANCD2+FANCI+Ub (FANCD2+FANCI+UBB) activates BRCA1+BARD1.
Step 2: BRCA1+BARD1 forms a complex with BRIP1.
Step 3: BRIP1 forms a complex with BRCA2+PALB2+DSS1 (BRCA2+PALB2+SEM1).
Step 4: BRCA2+PALB2+DSS1 forms a complex with RPA (RPA1+RPA2+RPA3+RPA4).
Step 5: RPA forms a complex with HROB+MCM8+MCM9.

Genes
- FANCD2; FA complementation group D2 (GeneID 2177)
- FANCI; FA complementation group I (GeneID 55215)
- UBB; ubiquitin B (GeneID 7314)
- BRCA1; BRCA1 DNA repair associated (GeneID 672)
- BARD1; BRCA1 associated RING domain 1 (GeneID 580)
- BRIP1; BRCA1 interacting helicase 1 (GeneID 83990)
- BRCA2; BRCA2 DNA repair associated (GeneID 675)
- PALB2; partner and localizer of BRCA2 (GeneID 79728)
- SEM1; SEM1 26S proteasome subunit (GeneID 7979)
- RPA1; replication protein A1 (GeneID 6117)
- RPA2; replication protein A2 (GeneID 6118)
- RPA3; replication protein A3 (GeneID 6119)
- RPA4; replication protein A4 (GeneID 29935)
- HROB; homologous recombination factor with OB-fold (GeneID 78995)
- MCM8; minichromosome maintenance 8 homologous recombination repair factor (GeneID 84515)
- MCM9; minichromosome maintenance 9 homologous recombination repair factor (GeneID 254394)

Network maps
- Interstrand crosslink repair (nt06508)

Pathways
- Fanconi anemia pathway (hsa03460)

References
- Ceccaldi R et al. The Fanconi anaemia pathway: new players and new functions. Nat Rev Mol Cell Biol 17:337-49 (2016) doi:10.1038/nrm.2016.48
- Michl J et al. Interplay between Fanconi anemia and homologous recombination pathways in genome integrity. EMBO J 35:909-23 (2016) doi:10.15252/embj.201693860
- Basbous J and Constantinou A. A tumor suppressive DNA translocase named FANCM. Crit Rev Biochem Mol Biol 54:27-40 (2019) doi:10.1080/10409238.2019.1568963
- Saredi G and Rouse J. Ways to unwind with HROB, a new player in homologous recombination. Genes Dev 33:1293-1294 (2019) doi:10.1101/gad.331850.119
